Organism: Marinomonas sp. MWYL1
Source: RegPrecise 3
Regulator type: RNA regulatory element
Size: 8 genes in 2 operons
Method: comparative genomics reconstruction; positions are relative to the first gene's start codon

Regulated operons:
- thiB-thiP-thiQ. Element: TCATTATCTCATGGG... at -200 (score 72.8). Genes: thiB (Mmwyl1_3472): Thiamin ABC transporter, substrate-binding component; thiP (Mmwyl1_3471): Thiamin ABC transporter, permease component; thiQ (Mmwyl1_3470): Thiamin ABC transporter, ATPase component.
- thiC-thiDE-thiS-thiG-thiH. Element: GCCCTACTTGTCGGA... at -287 (score 79.8). Genes: thiC (Mmwyl1_2392): Thiamin biosynthesis protein ThiC; thiDE (Mmwyl1_2391): Phosphomethylpyrimidine kinase (EC 2.7.4.7) / Thiamin-phosphate pyrophosphorylase (EC 2.5.1.3); thiS (Mmwyl1_2390): Sulfur carrier protein ThiS; thiG (Mmwyl1_2389): Thiazole biosynthesis protein ThiG; thiH (Mmwyl1_2388): 2-iminoacetate synthase (EC 1.3.99.n2).

Regulon: TPP regulon
Biological process: Thiamine biosynthesis
Effector: Thiamine pyrophosphate
Regulator family: RF00059
Regulog: TPP - Oceanospirillales/Alteromonadales
